Linoleic Acid
Bos taurus, Comparative Toxicogenomics Database, MeSH D019787

Linoleic Acid results in increased expression of mRNA:
- CPT1A (PMID 18565938)

Interactions in context:
- ALB protein binds to Linoleic Acid (PMID 11522680)
- [ALB protein binds to Linoleic Acid] which affects the secretion of Chondroitin Sulfate Proteoglycans (PMID 11522680)
- [[ALB protein binds to Linoleic Acid] which affects the secretion of Chondroitin Sulfate Proteoglycans] which results in decreased expression of SDC1 mRNA (PMID 11522680)
- [[ALB protein binds to Linoleic Acid] which affects the secretion of Chondroitin Sulfate Proteoglycans] which results in decreased expression of VCAN mRNA (PMID 11522680)
- [Linoleic Acid co-treated with ferrous sulfate co-treated with Ascorbic Acid] affects the metabolism of ALB protein (PMID 16582421)
